Curated chemical-gene interactions, Comparative Toxicogenomics Database
Organism: Homo sapiens

The compound results in decreased activity of protein:
- CAT (PMID 30389395)

The compound results in increased activity of protein:
- NQO1 (PMID 9029048)

The compound results in increased expression of mRNA:
- NQO1 (PMID 9029048)

Interactions in context:
- chromous chloride affects the reaction [the compound results in decreased activity of CAT protein] (PMID 30389395)
- the compound affects the reaction [chromous chloride results in decreased activity of CAT protein] (PMID 30389395)

Effects on cell and tissue processes:
- chromous chloride affects the reaction [the compound results in decreased glutathione peroxidase activity], in Hep G2 Cells (PMID 30389395)
- the compound affects the reaction [chromous chloride results in decreased glutathione peroxidase activity], in Hep G2 Cells (PMID 30389395)
- the compound results in decreased glutathione peroxidase activity, in Hep G2 Cells (PMID 30389395)
- chromous chloride affects the reaction [the compound results in increased lipid catabolic process], in Hep G2 Cells (PMID 30389395)
- the compound affects the reaction [chromous chloride results in increased lipid catabolic process], in Hep G2 Cells (PMID 30389395)
- the compound results in increased lipid catabolic process, in Hep G2 Cells (PMID 30389395)
- chromous chloride affects the reaction [the compound results in increased reactive oxygen species biosynthetic process], in Hep G2 Cells (PMID 30389395)
- the compound affects the reaction [chromous chloride results in increased reactive oxygen species biosynthetic process], in Hep G2 Cells (PMID 30389395)
- the compound results in increased reactive oxygen species biosynthetic process, in Hep G2 Cells (PMID 30389395)
- chromous chloride affects the reaction [the compound results in decreased superoxide dismutase activity], in Hep G2 Cells (PMID 30389395)
- the compound affects the reaction [chromous chloride results in decreased superoxide dismutase activity], in Hep G2 Cells (PMID 30389395)
- the compound results in decreased superoxide dismutase activity, in Hep G2 Cells (PMID 30389395)

Compound: molybdenum trioxide (MeSH C082290)
